Organism: Bradyrhizobium sp. (strain BTAi1 / ATCC BAA-1182)

Sub-pathway: S-adenosyl-L-methionine from L-methionine
Step 1 of 1: S-adenosylmethionine synthase, gene metK (BBta_5699), UniProt A5ENA8, EC 2.5.1.6
  L-methionine + ATP + H2O = S-adenosyl-L-methionine + phosphate + diphosphate [RHEA:21080]
  Cofactors: Mg(2+), K(+)
  Location: Cytoplasm
  Function: Catalyzes the formation of S-adenosylmethionine (AdoMet) from methionine and ATP. The overall synthetic reaction is composed of two sequential steps, AdoMet formation and the subsequent tripolyphosphate hydrolysis which occurs prior to release of AdoMet from the enzyme.
  Evidence for the pathway: by sequence model

Pathway: S-adenosyl-L-methionine biosynthesis (amino-acid biosynthesis) in Bradyrhizobium sp. (strain BTAi1 / ATCC BAA-1182).
